MetaCyc pathway: coenzyme M biosynthesis I

7 reactions in ModelSEED biochemistry, ordered through shared intermediates.

1. rxn04036 | (R)-2-phospho-3-sulfolactate phosphohydrolase | H2O + (2R)-Phosphosulfolactate => Phosphate + (2R)-3-Sulfolactate | EC 3.1.3.71; dG'0 -3.1 +/- 0.4 kcal/mol (eQuilibrator)
2. rxn04934 | (R)-2-hydroxyacid:NAD+ oxidoreductase | NAD + (2R)-3-Sulfolactate <=> NADH + H+ + 3-Sulfopyruvate | EC 1.1.1.272, 1.1.1.337; dG'0 6.4 +/- 0.3 kcal/mol (eQuilibrator)
3. rxn04026 | sulfopyruvate carboxy-lyase | H+ + 3-Sulfopyruvate => CO2 + Sulfoacetaldehyde | EC 4.1.1.79
4. rxn10603 | R232-RXN.c | L-Cysteine + Sulfoacetaldehyde => H2O + H+ + 2-(sulfomethyl)thiazolidine-4-carboxylic acid
5. rxn20686 | R233-RXN.c | H+ + 2-(sulfomethyl)thiazolidine-4-carboxylic acid + Donor-H2 <=> sulfoethylcysteine + Acceptor
6. rxn10479 | coenzyme M synthase | H2O + sulfoethylcysteine <=> NH3 + Pyruvate + CoM | dG'0 -0.1 +/- 0.7 kcal/mol (eQuilibrator)
7. rxn07307 | (2R)-O-phospho-3-sulfolactate sulfo-lyase | (2R)-Phosphosulfolactate <=> Phosphoenolpyruvate + Sulfite | EC 4.4.1.19

Classes: Coenzyme M Biosynthesis; Cofactor, Prosthetic Group, Electron Carrier, and Vitamin Biosynthesis